Vinnakotta2010_TranscientAnoxia_SOLmuscle (BioModels MODEL1006230112)

Publication: PMID 20308252

This a model from the article:
Common phenotype of resting mouse extensor digitorum longus and soleus muscles: equal ATPase and glycolytic flux during transient anoxia.
Vinnakota KC, Rusk J, Palmer L, Shankland E, Kushmerick MJ. J Physiol 2010 Jun 1;588(Pt 11):1961-83 20308252 ,
Abstract:
Rates of ATPase and glycolysis are several times faster in actively contracting mouse extensor digitorum longus muscle (EDL) than soleus (SOL), but we find these rates are not distinguishable at rest. We used a transient anoxic perturbation of steady state energy balance to decrease phosphocreatine (PCr) reversibly and to measure the rates of ATPase and of lactate production without muscle activation or contraction. The rate of glycolytic ATP synthesis is less than the ATPase rate, accounting for the continual PCr decrease during anoxia in both muscles. We fitted a mathematical model validated with properties of enzymes and solutes measured in vitro and appropriate for the transient perturbation of these muscles to experimental data to test whether the model accounts for the results. Simulations showed equal rates of ATPase and lactate production in both muscles. ATPase controls glycolytic flux by feedback from its products. Adenylate kinase function is critical because a rise in [AMP] is necessary to activate glycogen phosphorylase. ATPase is the primary source of H+ production. The sum of contributions of the 13 reactions of the glycogenolytic and glycolytic network to total proton load is negligible. The stoichiometry of lactate and H+ production is near unity. These results identify a default state of energy metabolism for resting muscle in which there is no difference in the metabolic phenotype of EDL and SOL. Therefore, additional control mechanisms, involving higher ATPase flux and [Ca2+], must exist to explain the well-known difference in glycolytic rates in fast-twitch and slow-twitch muscles in actively contracting muscle.
This model was taken from the CellML repository and automatically converted to SBML.
The original model was: Vinnakota KC, Rusk J, Palmer L, Shankland E, Kushmerick MJ. (2010) - version=1.0
The original CellML model was created by:
Geoffrey Nunns
The University of Auckland


Rules and equations
- d(PCr)/dt = dPCrdt
- d(Cr)/dt = dCrdt
- d(NAD)/dt = dNADdt
- d(NADH)/dt = dNADHdt
- d(ATP)/dt = dATPdt
- d(ADP)/dt = dADPdt
- d(AMP)/dt = dAMPdt
- d(Pi)/dt = dPidt
- d(Gly)/dt = dglydt
- d(G1P)/dt = dG1Pdt
- d(G6P)/dt = dG6Pdt
- d(F6P)/dt = dF6Pdt
- d(FBP)/dt = dFBPdt
- d(DHAP)/dt = dDHAPdt
- d(G3P)/dt = dG3Pdt
- d(GAP)/dt = dGAPdt
- d(BPG)/dt = dBPGdt
- d(P3G)/dt = dP3Gdt
- d(P2G)/dt = dP2Gdt
- d(PEP)/dt = dPEPdt
- d(PYR)/dt = dPYRdt
- d(LAC)/dt = dLACdt
- d(mg)/dt = dmgdt
- d(pH_calc)/dt = dpH_calcdt
- d(LAC_ec)/dt = dLACecdt
- d(HCO3_cy)/dt = dHCO3cydt
- d(CO2_cy)/dt = dCO2cydt
- d(HCO3_ec)/dt = dHCO3ecdt
- d(CO2_ec)/dt = dCO2ecdt
- d(MOPS)/dt = dMOPSdt
- d(MOPSH)/dt = dMOPSHdt
- d(pH_ec)/dt = dpHecdt
- CO2_in = 0.05 * 0.0425 * (760 - 23.8) * 1
- HCO3_in = 30
- pH_in = 6.157 + log10(HCO3_in / CO2_in)
- MOPSt = 0
- pH_cy = pH_calc
- Vfgly = 0.0037
- fracA = 1
- KgpA_glyf = 1.7
- KgpA_pi = 4
- KgpA_igly = 2
- KgpA_ipi = 4.7
- KgpA_glyb = 1.5
- KgpA_g1p = 2.7
- KgpA_ig1p = 1.01
- KgpB_pi = 2
- KgpB_ipi = 4.6
- KgpB_iglyf = 1.5
- KgpB_g1p = 1.5
- KgpB_ig1p = 7.4
- KgpB_iglyb = 4.4
- Kgp_amp = 6.46203
- nH = 1.6159
- Vffpglm = 0.0052
- Kpglm_g1p = 6.3
- Kpglm_g6p = 3
- Vbbpgi = 0.3833
- Kpgi_g6p = 4.8
- Kpgi_f6p = 1.19
- Vffpfk = 0.0037
- Kpfk_f6p = 1.8
- Kpfk_f6pT = 2
- Kpfk_atp = 8
- Kpfk_atpT = 2.5
- Kpfk_fbp = 4.02
- Kpfk_fbpT = 4.02
- Kpfk_adp = 2.7
- Kpfk_adpT = 2.7
- Kpfki = 8.7 * 10
- Kmpfk = 6
- d = 1
- e_ = 1
- Lo = 13
- Vffald = 0.012
- Kald_fbp = 5
- Kald_dhap = 2
- Kald_gap = 1
- Vfftpi = 0.1406
- Ktpi_gap = 3.2
- Ktpi_dhap = 6.1
- Vbbg3pdh = 0.0557
- Kg3pdh_g3p = 1.8
- Kg3pdh_nad = 1.2
- Kg3pdh_dhap = 2.2
- Kg3pdh_nadh = 8
- Vffgad = 0.0765
- Kgapdh_gap = 2.5
- Kgapdh_nad = 9
- Kgapdh_pi = 2.9
- Kgapdh_bpg = 8
- Kgapdh_nadh = 3.3
- Vbbpgk = 0.0087
- Kpgk_bpg = 2
- Kpgk_adp = 8
- Kpgk_3pg = 1.2
- Kpgk_atp = 3.5
- Vffpgm = 0.0839
- Kpgm_3pg = 2
- Kpgm_2pg = 1.4
- Vffen = 0.7966
- Ken_2pg = 1
- Ken_pep = 3.7
- Vffpk = 0.0408
- Kpk_pep = 8
- Kpk_adp = 3
- Kpk_pyr = 7.05
- Kpk_atp = 1.13
- Vffldh = 0.0956
- Kldh_pyr = 3.35
- Kldh_nadh = 2
- Kldh_lac = 1.7
- Kldh_nad = 8.49
- VforCK = 8.8215
- Kck_pcr = 1.11
- Kck_iatp = 3.5
- Kck_iadp = 1.35
- Kck_ipcr = 3.9
- Kck_cr = 3.8
- Kck_Iadp = 0.015
- Kck_Ipcr = 3.9
- Kck_Icr = 58
- Kck_Iatp = 4.346
- Kck_Ii = 1
- Vfadk = 2.0299
- Kadk_amp = 3.2
- Kadk_atp = 2.7
- Kadk_adp = 3.5
- kut = 0.124547
- VmaxOxPhos = 0.0037844
- Kmadp = 4.19392e-05
- nnHH = 2.21796
- Vmax_MCT = 0.000711494
- Klac1 = 4
- pKmct1 = 8.89
- PSVCO2 = 2.3084
- X_CA = 740
- kf_hydrCO2 = 0.0469 * 60
- Keq_CA = 10^(-6.157)
- kb_hydrCO2 = kf_hydrCO2 / Keq_CA
- Flow = 4
- V_cell = 55 * 0.67 * 1
- V_ec = 0.149 - 55 / 1.06 * 1
- bufcapfixed = 0.0041388
- T = 298.15
- I = 0.17
- k = 0.14
- c0 = 1
- R = 8.314
- B = 1.6
- I1 = 0.1
- alphadebye = 1.17582
- IcorrpKa = alphadebye * (sqrt(I1) / (1 + B * sqrt(I1)) - sqrt(I) / (1 + B * sqrt(I))) / ln(10)
- RTalpha = 2.91482
- IcorrdeltaGpof = RTalpha * sqrt(I) / (1 + B * sqrt(I))
- pKa1_Pi = 6.75 + IcorrpKa * (2^2 + 1^2 - 1^2)
- pKamg_Pi = 1.65 + IcorrpKa * (2^2 + 2^2 - 0^2)
- pKak_Pi = 0.5
- P_Pi = 1 + 10^(-pH_cy + pKa1_Pi) + mg / c0 * 10^pKamg_Pi + k / c0 * 10^pKak_Pi
- HPi2 = 1 / P_Pi
- H2Pi1 = 10^(-pH_cy + pKa1_Pi) * HPi2
- kPi = k / c0 * 10^pKak_Pi * HPi2
- mgPi = mg / c0 * 10^pKamg_Pi * HPi2
- Navg_Pi = H2Pi1
- dNavgPidH = 10^pKa1_Pi * P_Pi * (1 - H2Pi1) / (c0 * P_Pi^2)
- NH_HPi2 = 1
- deltaGof_HPi2 = -1096.1
- deltaGpof_HPi2 = deltaGof_HPi2 + NH_HPi2 * ln(10) * R * T * pH_cy - IcorrdeltaGpof * (4 - NH_HPi2)
- pKa1_ATP = 6.48 + IcorrpKa * (4^2 + 1^2 - 3^2)
- pKamg_ATP = 4.19 + IcorrpKa * (4^2 + 2^2 - 2^2)
- pKak_ATP = 1.17 + IcorrpKa * (4^2 + 1^2 - 3^2)
- P_ATP = 1 + 10^(-pH_cy + pKa1_ATP) + mg / c0 * 10^pKamg_ATP + k / c0 * 10^pKak_ATP
- ATP4 = 1 / P_ATP
- HATP3 = 10^(-pH_cy + pKa1_ATP) * ATP4
- mgATP2 = mg / c0 * 10^pKamg_ATP * ATP4
- kATP = k / c0 * 10^pKak_ATP * ATP4
- Navg_ATP = HATP3
- dNavgATPdH = 10^pKa1_ATP * P_ATP * (1 - HATP3) / (c0 * P_ATP^2)
- NH_ATP4 = 12
- deltaGof_ATP4 = -2768.1
- deltaGpof_ATP4 = deltaGof_ATP4 + NH_ATP4 * R * T * ln(10) * pH_cy - IcorrdeltaGpof * (16 - NH_ATP4)
- pKak_ADP = 1
- pKa1_ADP = 6.38 + IcorrpKa * (3^2 + 1^2 - 2^2)
- pKamg_ADP = 3.25 + IcorrpKa * (3^2 + 2^2 - 1^2)
- P_ADP = 1 + 10^(-pH_cy + pKa1_ADP) + mg / c0 * 10^pKamg_ADP + k / c0 * 10^pKak_ADP
- ADP3 = 1 / P_ADP
- HADP2 = 10^(-pH_cy + pKa1_ADP) * ADP3
- mgADP = ADP3 * mg / c0 * 10^pKamg_ADP
- kADP = ADP3 * k / c0 * 10^pKak_ADP
- Navg_ADP = HADP2
- dNavgADPdH = 10^pKa1_ADP * P_ADP * (1 - HADP2) / (c0 * P_ADP^2)
- NH_ADP3 = 12
- deltaGof_ADP3 = -1906.13
- deltaGpof_ADP3 = deltaGof_ADP3 + NH_ADP3 * R * T * ln(10) * pH_cy - IcorrdeltaGpof * (9 - NH_ADP3)
- pKa1_AMP = 6.29 + IcorrpKa * (2^2 + 1^2 - 1^2)
- pKamg_AMP = 1.92 + IcorrpKa * (2^2 + 2^2 - 0^2)
- P_AMP = 1 + 10^(pKa1_AMP - pH_cy) + mg / c0 * 10^pKamg_AMP
- AMP2 = 1 / P_AMP
- HAMP1 = AMP2 * 10^(pKa1_AMP - pH_cy)
- mgAMP = mg / c0 * 10^pKamg_AMP * AMP2
- Navg_AMP = HAMP1
- dNavgAMPdH = 10^pKa1_AMP * (P_AMP - 10^(-pH_cy + pKa1_AMP)) / (c0 * P_AMP^2)
- NH_AMP2 = 12
- deltaGof_AMP2 = -1040.45
- deltaGpof_AMP2 = deltaGof_AMP2 + NH_AMP2 * ln(10) * R * T * pH_cy - IcorrdeltaGpof * (4 - NH_AMP2)
- pKak_PCR = 0.31
- pKa1_PCR = 4.5 + IcorrpKa * (2^2 + 1^2 - 1^2)
- pKamg_PCR = 1.6 + IcorrpKa * (2^2 + 2^2 - 0^2)
- P_PCR = 1 + 10^(-pH_cy + pKa1_PCR) + mg / c0 * 10^pKamg_PCR + k / c0 * 10^pKak_PCR
- HPCR = 1 / P_PCR
- H2PCR = 10^(-pH_cy + pKa1_PCR) * HPCR
- kPCR = k / c0 * 10^pKak_PCR * HPCR
- mgPCR = mg / c0 * 10^pKamg_PCR * HPCR
- Navg_PCR = H2PCR
- dNavgPCRdH = 10^pKa1_PCR * (P_PCR - 10^(-pH_cy + pKa1_PCR)) / (c0 * P_PCR^2)
- NH_HPCR = 8
- pKa1_CR = 2.3
- P_CR = 1 + 10^(-pH_cy + pKa1_CR)
- HCR = 1 / P_CR
- H2CR = HCR * 10^(-pH_cy + pKa1_CR)
- Navg_CR = 0 * HCR + 1 * H2CR
- dNavgCRdH = 10^pKa1_CR * (P_CR - 10^(-pH_cy + pKa1_CR)) / (c0 * P_CR^2)
- NH_HCR = 9
- pKa1_G1P = 6.09 + IcorrpKa * (2^2 + 1^2 - 1^2)
- pKamg_G1P = 2.48 + IcorrpKa * (2^2 + 2^2 - 0^2)
- P_G1P = 1 + 10^(-pH_cy) * 10^pKa1_G1P + mg / c0 * 10^pKamg_G1P
- UG1P = 1 / P_G1P
- HG1P = UG1P * 10^(-pH_cy + pKa1_G1P)
- mgG1P = UG1P * mg / c0 * 10^pKamg_G1P
- Navg_G1P = HG1P
- dNavgG1PdH = 10^pKa1_G1P * (P_G1P - 10^(-pH_cy + pKa1_G1P)) / (c0 * P_G1P^2)
- NH_UG1P = 11
- deltaGof_UG1P = -1756.87
- deltaGpof_UG1P = deltaGof_UG1P + NH_UG1P * ln(10) * R * T * pH_cy - IcorrdeltaGpof * (4 - NH_UG1P)
- pKa1_G6P = 6.11 + IcorrpKa * (2^2 + 1^2 - 1^2)
- P_G6P = 1 + 10^(-pH_cy + pKa1_G6P)
- UG6P = 1 / P_G6P
- HG6P = UG6P * 10^(-pH_cy + pKa1_G6P)
- Navg_G6P = HG6P
- dNavgG6PdH = 10^pKa1_G6P * (P_G6P - 10^(-pH_cy + pKa1_G6P)) / (c0 * P_G6P^2)
- dNavgG6Pdmg = 0
- NH_UG6P = 11
- deltaGof_UG6P = -1763.94
- deltaGpof_UG6P = deltaGof_UG6P + NH_UG6P * ln(10) * R * T * pH_cy - IcorrdeltaGpof * (4 - NH_UG6P)
- pKa1_F6P = 5.89 + IcorrpKa * (2^2 + 1^2 - 1^2)
- P_F6P = 1 + 10^(-pH_cy + pKa1_F6P)
- UF6P = 1 / P_F6P
- HF6P = UF6P * 10^(-pH_cy + pKa1_F6P)
- Navg_F6P = HF6P
- dNavgF6PdH = 10^pKa1_F6P * (P_F6P - 10^(-pH_cy + pKa1_F6P)) / (c0 * P_F6P^2)
- NH_UF6P = 11
- deltaGof_UF6P = -1760.8
- deltaGpof_UF6P = deltaGof_UF6P + NH_UF6P * ln(10) * R * T * pH_cy - IcorrdeltaGpof * (4 - NH_UF6P)
- pKa1_FDP = 6.4
- pKamg_FDP = 2.7
- P_FDP = 1 + 10^(-pH_cy + pKa1_FDP) + mg / c0 * 10^pKamg_FDP
- UFDP = 1 / P_FDP
- HFDP = UFDP * 10^(-pH_cy + pKa1_FDP)
- mgFDP = UFDP * mg / c0 * 10^pKamg_FDP
- Navg_FDP = HFDP
- dNavgFDPdH = 10^pKa1_FDP * P_FDP * (1 - HFDP) / (c0 * P_FDP^2)
- NH_UFDP = 10
- deltaGof_UFDP = -2601.4
- deltaGpof_UFDP = deltaGof_UFDP + NH_UFDP * ln(10) * R * T * pH_cy - IcorrdeltaGpof * (16 - NH_UFDP)
- pKa1_GAP = 6.45
- P_GAP = 1 + 10^(-pH_cy + pKa1_GAP)
- UGAP = 1 / P_GAP
- HGAP = UGAP * 10^(-pH_cy + pKa1_GAP)
- Navg_GAP = HGAP
- dNavgGAPdH = 10^pKa1_GAP * (P_GAP - 10^(-pH_cy + pKa1_GAP)) / (c0 * P_GAP^2)
- dNavgGAPdmg = 0
- NH_UGAP = 5
- deltaGof_UGAP = -1288.6
- deltaGpof_UGAP = deltaGof_UGAP + NH_UGAP * ln(10) * R * T * pH_cy - IcorrdeltaGpof * (4 - NH_UGAP)
- pKamg_G3P = 1.63
- pKa1_G3P = 6.22 + IcorrpKa * (2^2 + 1^2 - 1^2)
- P_G3P = 1 + 10^(-pH_cy + pKa1_G3P) + mg / c0 * 10^pKamg_G3P
- UG3P = 1 / P_G3P
- HG3P = UG3P * 10^(-pH_cy + pKa1_G3P)
- mgG3P = UG3P * mg / c0 * 10^pKamg_G3P
- Navg_G3P = HG3P
- dNavgG3PdH = 10^pKa1_G3P * (P_G3P - 10^(-pH_cy + pKa1_G3P)) / (c0 * P_G3P^2)
- NH_UG3P = 7
- deltaGof_UG3P = -1339.25
- deltaGpof_UG3P = deltaGof_UG3P + NH_UG3P * ln(10) * R * T * pH_cy - IcorrdeltaGpof * (4 - NH_UG3P)
- pKa1_DHAP = 5.9
- pKamg_DHAP = 1.57
- P_DHAP = 1 + 10^(-pH_cy + pKa1_DHAP) + mg / c0 * 10^pKamg_DHAP
- UDHAP = 1 / P_DHAP
- HDHAP = UDHAP * 10^(-pH_cy + pKa1_DHAP)
- mgDHAP = UDHAP * mg / c0 * 10^pKamg_DHAP
- Navg_DHAP = HDHAP
- dNavgDHAPdH = 10^pKa1_DHAP * (P_DHAP - 10^(-pH_cy + pKa1_DHAP)) / (c0 * P_DHAP^2)
- NH_UDHAP = 5
- deltaGof_UDHAP = -1296.26
- deltaGpof_UDHAP = deltaGof_UDHAP + NH_UDHAP * ln(10) * R * T * pH_cy - IcorrdeltaGpof * (4 - NH_UDHAP)
- pKa1_13DPG = 7.5
- P_13DPG = 1 + 10^(-pH_cy + pKa1_13DPG)
- U13DPG = 1 / P_13DPG
- H13DPG = U13DPG * 10^(-pH_cy + pKa1_13DPG)
- Navg_13DPG = H13DPG
- dNavg13DPGdH = 10^pKa1_13DPG * (P_13DPG - 10^(-pH_cy + pKa1_13DPG)) / (c0 * P_13DPG^2)
- NH_U13DPG = 4
- deltaGof_U13DPG = -2356.14
- deltaGpof_U13DPG = deltaGof_U13DPG + NH_U13DPG * ln(10) * R * T * pH_cy - IcorrdeltaGpof * (16 - NH_U13DPG)
- pKa1_3PG = 6.21
- P_3PG = 1 + 10^(-pH_cy + 6.21)
- U3PG = 1 / P_3PG
- H3PG = U3PG * 10^(-pH_cy + 6.21)
- Navg_3PG = H3PG
- dNavg3PGdH = 10^pKa1_3PG * (P_3PG - 10^(-pH_cy + pKa1_3PG)) / (c0 * P_3PG^2)
- NH_U3PG = 4
- deltaGof_U3PG = -1502.54
- deltaGpof_U3PG = deltaGof_U3PG + NH_U3PG * ln(10) * R * T * pH_cy - IcorrdeltaGpof * (9 - NH_U3PG)
- pKa1_2PG = 7
- pKamg_2PG = 2.45
- pKak_2PG = 1.18
- P_2PG = 1 + 10^(-pH_cy + pKa1_2PG) + mg / c0 * 10^pKamg_2PG + k / c0 * 10^pKak_2PG
- U2PG = 1 / P_2PG
- H2PG = U2PG * 10^(-pH_cy + pKa1_2PG)
- mg2PG = U2PG * mg / c0 * 10^pKamg_2PG
- k2PG = U2PG * k / c0 * 10^pKak_2PG
- Navg_2PG = H2PG
- dNavg2PGdH = 10^pKa1_2PG * (P_2PG - 10^(-pH_cy + pKa1_2PG)) / (c0 * P_2PG^2)
- NH_U2PG = 4
- deltaGof_U2PG = -1496.38
- deltaGpof_U2PG = deltaGof_U2PG + NH_U2PG * ln(10) * R * T * pH_cy - IcorrdeltaGpof * (9 - NH_U2PG)
- pKa1_PEP = 6.35
- pKamg_PEP = 2.26
- pKak_PEP = 1.08
- P_PEP = 1 + 10^(pKa1_PEP - pH_cy) + mg / c0 * 10^pKamg_PEP + k / c0 * 10^pKak_PEP
- UPEP = 1 / P_PEP
- HPEP = UPEP * 10^(pKa1_PEP - pH_cy)
- kPEP = UPEP * k / c0 * 10^pKak_PEP
- mgPEP = UPEP * mg / c0 * 10^pKamg_PEP
- Navg_PEP = HPEP
- dNavgPEPdH = 10^pKa1_PEP * (P_PEP - 10^(-pH_cy + pKa1_PEP)) / (c0 * P_PEP^2)
- NH_UPEP = 2
- deltaGof_UPEP = -1263.65
- deltaGpof_UPEP = deltaGof_UPEP + NH_UPEP * ln(10) * R * T * pH_cy - IcorrdeltaGpof * (9 - NH_UPEP)
- pKa1_PYR = 2.49
- P_PYR = 1 + 10^(-pH_cy + pKa1_PYR)
- UPYR = 1 / P_PYR
- HPYR = UPYR * 10^(-pH_cy + pKa1_PYR)
- Navg_PYR = HPYR
- dNavgPYRdH = 10^pKa1_PYR * (P_PYR - 10^(-pH_cy + pKa1_PYR)) / (c0 * P_PYR^2)
- dNavgPYRdmg = 0
- NH_UPYR = 3
- deltaGof_UPYR = -472.27
- deltaGpof_UPYR = deltaGof_UPYR + NH_UPYR * ln(10) * R * T * pH_cy - IcorrdeltaGpof * (1 - NH_UPYR)
- pKamg_LAC = 0.98
- pKa1_LAC = 3.67 + IcorrpKa * (1^2 + 1^2 - 0^2)
- P_LAC = 1 + 10^(-pH_cy + pKa1_LAC) + mg / c0 * 10^pKamg_LAC
- ULAC = 1 / P_LAC
- HLAC = ULAC * 10^(-pH_cy + pKa1_LAC)
- mgLAC = mg / c0 * 10^pKamg_LAC * ULAC
- Navg_LAC = HLAC
- dNavgLACdH = 10^pKa1_LAC * (P_LAC - 10^(-pH_cy + pKa1_LAC)) / (c0 * P_LAC^2)
- dmgLACdmg = (P_LAC * 10^pKamg_LAC / c0 - mg / c0 * 10^(2 * pKamg_LAC) / c0) / P_LAC^2
- dmgLACdpH = mg / c0 * 10^(-pH_cy + pKa1_LAC + pKamg_LAC) * ln(10) / P_LAC^2
- NH_ULAC = 5
- deltaGof_ULAC = -516.72
- deltaGpof_ULAC = deltaGof_ULAC + NH_ULAC * ln(10) * R * T * pH_cy - IcorrdeltaGpof * (1 - NH_ULAC)
- dNH_GLY = -10
- deltaGpo_GLY = 655.7 + dNH_GLY * ln(10) * R * T * pH_cy
- NH_NAD = 26
- deltaGof_NAD = 0
- deltaGpof_NAD = deltaGof_NAD + NH_NAD * ln(10) * R * T * pH_cy - IcorrdeltaGpof * (1 - NH_NAD)
- NH_NADH = 27
- deltaGof_NADH = 22.65
- deltaGpof_NADH = deltaGof_NADH + NH_NADH * ln(10) * R * T * pH_cy - IcorrdeltaGpof * (4 - NH_NADH)
- NH_H2O = 2
- deltaGof_H2O = -237.19
- deltaGpof_H2O = deltaGof_H2O + NH_H2O * ln(10) * R * T * pH_cy - IcorrdeltaGpof * (0 - NH_H2O)
- NH_H = 1
- deltaGof_H = 0
- deltaGpof_H = deltaGof_H + NH_H * ln(10) * R * T * pH_cy
- deltaH_CK = Navg_ATP + Navg_CR - Navg_PCR - Navg_ADP + NH_ATP4 + NH_HCR - NH_HPCR - NH_ADP3
- slopeint_1 = 1000 * 2.04742
- slopeint_2 = 1000 * 0.0138384
- Kref_CKT = exp(slopeint_1 / T + slopeint_2)
- I25 = 0.25
- alphadebye1 = 1.10708 - 1.54508 * T + 5.95584 * T^2
- IcorrneglnKrefCK = alphadebye1 * (sqrt(I25) / (1 + 1.6 * sqrt(I25)) - sqrt(I) / (1 + 1.6 * sqrt(I)))
- neglnKrefCK_Iexp = -ln(Kref_CKT) + IcorrneglnKrefCK * (4^2 + 0^2 - 2^2 - 3^2 - 1^2)
- Kref_CK = exp(-neglnKrefCK_Iexp)
- deltaGpo_CK = (-R) * T * ln(Kref_CK)
- Kapp_CK = exp((-deltaGpo_CK) / (R * T)) * 10^(-pH_cy) * P_ATP * P_CR / (P_PCR * P_ADP)
- deltaH_ADK = 2 * Navg_ADP - Navg_ATP - Navg_AMP + 2 * NH_ADP3 - NH_ATP4 - NH_AMP2
- deltaGpo_ADK = 2 * deltaGpof_ADP3 - deltaGpof_ATP4 - deltaGpof_AMP2
- Kapp_ADK = exp((-deltaGpo_ADK) / (R * T)) * P_ADP^2 / (P_ATP * P_AMP)
- deltaH_GP = Navg_G1P - Navg_Pi + 1 - NH_HPi2
- deltaGpo_GP = deltaGpo_GLY + deltaGpof_UG1P - deltaGpof_HPi2
- Kapp_GP = exp((-deltaGpo_GP) / (R * T)) * P_G1P / P_Pi
- deltaH_PGLM = Navg_G6P - Navg_G1P + NH_UG6P - NH_UG1P
- deltaGpo_PGLM = deltaGpof_UG6P - deltaGpof_UG1P
- Kapp_PGLM = exp((-deltaGpo_PGLM) / (R * T)) * P_G6P / P_G1P
- deltaH_PGI = Navg_F6P - Navg_G6P + NH_UF6P - NH_UG6P
- deltaGpo_PGI = deltaGpof_UF6P - deltaGpof_UG6P
- Kapp_PGI = exp((-deltaGpo_PGI) / (R * T)) * P_F6P / P_G6P
- deltaH_PFK = Navg_ADP + Navg_FDP - Navg_F6P - Navg_ATP + NH_ADP3 + NH_UFDP - NH_UF6P - NH_ATP4
- deltaGpo_PFK = deltaGpof_UFDP + deltaGpof_ADP3 + deltaGpof_H - deltaGpof_UF6P - deltaGpof_ATP4
- Kapp_PFK = exp((-deltaGpo_PFK) / (R * T)) * P_FDP * P_ADP / (P_F6P * P_ATP * 10^(-pH_cy))
- deltaH_ALD = Navg_DHAP + Navg_GAP - Navg_FDP + NH_UDHAP + NH_UGAP - NH_UFDP
- deltaGpo_ALD = deltaGpof_UDHAP + deltaGpof_UGAP - deltaGpof_UFDP
- Kapp_ALD = exp((-deltaGpo_ALD) / (R * T)) * P_GAP * P_FDP / P_DHAP
- deltaH_TPI = Navg_DHAP - Navg_GAP + NH_UDHAP - NH_UGAP
- deltaGpo_TPI = deltaGpof_UDHAP - deltaGpof_UGAP
- Kapp_TPI = exp((-deltaGpo_TPI) / (R * T)) * P_DHAP / P_GAP
- deltaH_GAPDH = Navg_13DPG - Navg_GAP - Navg_Pi + NH_U13DPG + NH_NADH - NH_UGAP - NH_HPi2 - NH_NAD
- deltaGpo_GAPDH = deltaGpof_U13DPG + deltaGpof_NADH + deltaGpof_H - deltaGpof_HPi2 - deltaGpof_UGAP - deltaGpof_NAD
- Kapp_GAPDH = exp((-deltaGpo_GAPDH) / (R * T)) * P_13DPG / (P_Pi * P_GAP * 10^(-pH_cy))
- deltaH_G3PDH = Navg_DHAP - Navg_G3P + NH_UDHAP + NH_NADH - NH_NAD - NH_UG3P
- deltaGpo_G3PDH = deltaGpof_H + deltaGpof_NADH + deltaGpof_UDHAP - deltaGpof_NAD - deltaGpof_UG3P
- Kapp_G3PDH = exp((-deltaGpo_G3PDH) / (R * T)) * P_DHAP / (P_G3P * 10^(-pH_cy))
- deltaH_PGK = Navg_3PG + Navg_ATP - Navg_13DPG - Navg_ADP + NH_U3PG + NH_ATP4 - NH_U13DPG - NH_ADP3
- deltaGpo_PGK = deltaGpof_ATP4 + deltaGpof_U3PG - deltaGpof_U13DPG - deltaGpof_ADP3
- Kapp_PGK = exp((-deltaGpo_PGK) / (R * T)) * P_ATP * P_3PG / (P_13DPG * P_ADP)
- deltaH_PGM = Navg_2PG - Navg_3PG + NH_U2PG - NH_U3PG
- deltaGpo_PGM = deltaGpof_U2PG - deltaGpof_U3PG
- Kapp_PGM = exp((-deltaGpo_PGM) / (R * T)) * P_2PG / P_3PG
- deltaH_ENOL = Navg_PEP - Navg_2PG + NH_H2O + NH_UPEP - NH_U2PG
- deltaGpo_ENOL = deltaGpof_H2O + deltaGpof_UPEP - deltaGpof_U2PG
- Kapp_ENOL = exp((-deltaGpo_ENOL) / (R * T)) * P_PEP / P_2PG
- deltaH_PK = Navg_PYR + Navg_ATP - Navg_PEP - Navg_ADP + NH_UPYR + NH_ATP4 - NH_UPEP - NH_ADP3
- deltaGpo_PK = deltaGpof_UPYR + deltaGpof_ATP4 - deltaGpof_H - deltaGpof_UPEP - deltaGpof_ADP3
- Kapp_PK = exp((-deltaGpo_PK) / (R * T)) * P_PYR * P_ATP * 10^(-pH_cy) / (P_PEP * P_ADP)
- deltaH_LDH = Navg_LAC - Navg_PYR + NH_ULAC + NH_NAD - NH_UPYR - NH_NADH
- deltaGpo_LDH = deltaGpof_ULAC + deltaGpof_NAD - deltaGpof_UPYR - deltaGpof_NADH - deltaGpof_H
- Kapp_LDH = exp((-deltaGpo_LDH) / (R * T)) * P_LAC * 10^(-pH_cy) / P_PYR
- deltaH_ATPase = Navg_ADP + Navg_Pi - Navg_ATP + NH_ADP3 + NH_HPi2 - NH_ATP4 - NH_H2O
- deltaGpo_ATPase = deltaGpof_ADP3 + deltaGpof_HPi2 + deltaGpof_H - deltaGpof_H2O - deltaGpof_ATP4
- Kapp_ATPase = exp((-deltaGpo_ATPase) / (R * T)) * P_ADP * P_Pi / (P_ATP * 10^(-pH_cy))
- Dglya = 1 + Gly / KgpA_glyf + Pi / KgpA_pi + Gly * Pi / (KgpA_glyf * KgpA_ipi) + Gly / KgpA_glyb + G1P / KgpA_g1p + Gly * G1P / (KgpA_ig1p * KgpA_glyb)
- pa = 1.404 / (1 + 10^(5.94 - pH_cy) + 10^(pH_cy - 7.29))
- VbglyA = pa * Vfgly * KgpA_glyb * KgpA_ig1p / (KgpA_igly * KgpA_pi * Kapp_GP)
- glyAF = pa * Vfgly * Pi / (KgpA_igly * KgpA_pi) / Dglya
- glyAR = VbglyA * Gly / (KgpA_glyb * KgpA_ig1p) / Dglya
- flux_GPa = fracA * (Gly * glyAF - G1P * glyAR)
- fracB = 1 - fracA
- M = (AMP / Kgp_amp)^nH / (1 + (AMP / Kgp_amp)^nH)
- Dglyb = 1 + Gly / KgpB_iglyf + Pi / KgpB_ipi + Gly / KgpB_iglyb + G1P / KgpB_ig1p + Gly * Pi / (KgpB_iglyf * KgpB_pi) + Gly * G1P / (KgpB_g1p * KgpB_iglyb)
- pb = 1.75 / (1 + 10^(6.12 - pH_cy) + 10^(pH_cy - 7.03))
- VbglyB = pb * Vfgly * KgpB_g1p * KgpB_iglyb / (KgpB_iglyf * KgpB_pi * Kapp_GP)
- glyBF = pb * M * Vfgly * Pi / (KgpB_iglyf * KgpB_pi) / Dglyb
- glyBR = M * VbglyB * Gly / (KgpB_g1p * KgpB_iglyb) / Dglyb
- flux_GPb = fracB * (Gly * glyBF - G1P * glyBR)
- Vfpglm = Vffpglm * 1.329 / (1 + 10^(-pH_cy + 6.64) + 10^(pH_cy - 8.36))
- Vbpglm = Vfpglm * Kpglm_g6p / (Kpglm_g1p * Kapp_PGLM)
- v_PGLM = (Vfpglm * G1P / Kpglm_g1p - Vbpglm * G6P / Kpglm_g6p) / (1 + G1P / Kpglm_g1p + G6P / Kpglm_g6p)
- Vbpgi = Vbbpgi / (1 + 10^(-pH_cy + 6.94) + 10^(pH_cy - 9.35))
- Vfpgi = Vbpgi * Kpgi_g6p / Kpgi_f6p * Kapp_PGI
- v_PGI = (Vfpgi * G6P / Kpgi_g6p - Vbpgi * F6P / Kpgi_f6p) / (1 + F6P / Kpgi_f6p + G6P / Kpgi_g6p)
- Vfpfk = Vffpfk / (1 + (pH_cy / 6.8)^(-30))
- Vbpfk = Vfpfk * Kpfk_fbp * Kpfk_adp / (Kpfk_f6p * Kpfk_atp * Kapp_PFK)
- L = Lo * ((1 + ATP / Kpfki) / (1 + d * ATP / Kpfki) * (1 + e * AMP / Kmpfk) / (1 + AMP / Kmpfk))^4
- alpha = Kpfk_f6p * Kpfk_atp / (Kpfk_f6pT * Kpfk_atpT)
- Delta = (1 + F6P / Kpfk_f6p) * (1 + ATP / Kpfk_atp) + FBP / Kpfk_fbp + ADP / Kpfk_adp * (1 + FBP / Kpfk_fbp)
- Deltap = (1 + F6P / Kpfk_f6pT) * (1 + ATP / Kpfk_atpT) + FBP / Kpfk_fbpT + ADP / Kpfk_adpT * (1 + FBP / Kpfk_fbpT)
- v_PFK = (Vfpfk * F6P * ATP / (Kpfk_f6p * Kpfk_atp) / Delta - Vbpfk * ADP * FBP / (Kpfk_adp * Kpfk_fbp) / Delta) * (1 + alpha * L * (Deltap / Delta)^3) / (1 + L * (Deltap / Delta)^4)
- Vfald = Vffald * 1.013 / (1 + 10^(-pH_cy + 5.32) + 10^(pH_cy - 9.15))
- Vbald = Vfald * Kald_gap * Kald_dhap / (Kald_fbp * Kapp_ALD * 1)
- v_ALD = (Vfald * FBP / Kald_fbp - Vbald * GAP * DHAP / (Kald_gap * Kald_dhap)) / (1 + FBP / Kald_fbp + GAP / Kald_gap + DHAP / Kald_dhap)
- Vftpi = Vfftpi
- Vbtpi = Vftpi * Ktpi_dhap / (Ktpi_gap * Kapp_TPI)
- v_TPI = (Vftpi * GAP / Ktpi_gap - Vbtpi * DHAP / Ktpi_dhap) / (1 + GAP / Ktpi_gap + DHAP / Ktpi_dhap)
- Dg3pdh = (1 + G3P / Kg3pdh_g3p + NADH / Kg3pdh_nadh) * (1 + DHAP / Kg3pdh_dhap + NAD / Kg3pdh_nadh)
- Vbg3pdh = Vbbg3pdh
- Vfg3pdh = Vbg3pdh * Kg3pdh_g3p * Kg3pdh_nad * Kapp_G3PDH / (Kg3pdh_dhap * Kg3pdh_nadh)
- v_G3PDH = (Vfg3pdh * G3P * NAD / (Kg3pdh_g3p * Kg3pdh_nad) - Vbg3pdh * DHAP * NADH / (Kg3pdh_dhap * Kg3pdh_nadh)) / Dg3pdh
- Dgap = 1 + Pi / Kgapdh_pi + GAP / Kgapdh_gap + NAD / Kgapdh_nad + GAP * NAD / (Kgapdh_gap * Kgapdh_nad) + GAP * NAD * Pi / (Kgapdh_gap * Kgapdh_nad * Kgapdh_pi) + BPG / Kgapdh_bpg + NADH / Kgapdh_nadh + BPG * NADH / (Kgapdh_nadh * Kgapdh_bpg)
- Vfgad = Vffgad * 0.0007 * exp(pH_cy * 0.8979)
- Vbgad = Vfgad * Kgapdh_bpg * Kgapdh_nadh * 1 / (Kgapdh_gap * Kgapdh_pi * Kgapdh_nad * Kapp_GAPDH)
- v_GAPDH = (Vfgad * GAP * NAD * Pi / (Kgapdh_nad * Kgapdh_gap * Kgapdh_pi) - Vbgad * BPG * NADH / (Kgapdh_bpg * Kgapdh_nadh)) / Dgap
- Vbpgk = Vbbpgk
- Vfpgk = Vbpgk * Kpgk_bpg * Kpgk_adp / (Kpgk_3pg * Kpgk_atp) * Kapp_PGK
- D_PGK = 1 + ADP / Kpgk_adp + BPG / Kpgk_bpg + BPG * ADP / (Kpgk_bpg * Kpgk_adp) + P3G / Kpgk_3pg + ATP / Kpgk_atp + P3G * ATP / (Kpgk_3pg * Kpgk_atp)
- v_PGK = (Vfpgk * BPG * ADP / (Kpgk_adp * Kpgk_bpg) - Vbpgk * ATP * P3G / (Kpgk_atp * Kpgk_3pg)) / D_PGK
- Vfpgm = Vffpgm * 0.989 / (1 + 10^(-pH_cy + 5.62) + 10^(pH_cy - 8.74))
- Vbpgm = Vfpgm * Kpgm_2pg / (Kpgm_3pg * Kapp_PGM)
- v_PGM = (Vfpgm * P3G / Kpgm_3pg - Vbpgm * P2G / Kpgm_2pg) / (1 + P3G / Kpgm_3pg + P2G / Kpgm_2pg)
- Vfen = Vffen
- Vben = Vfen * Ken_pep / (Ken_2pg * Kapp_ENOL)
- v_ENOL = (Vfen * P2G / Ken_2pg - Vben * PEP / Ken_pep) / (1 + PEP / Ken_pep + P2G / Ken_2pg)
- Vfpk = Vffpk * 1.05 / (1 + 10^(-pH_cy + 5.58) + 10^(pH_cy - 8.79))
- Vbpk = Vfpk * Kpk_pyr * Kpk_atp / (Kpk_pep * Kpk_adp * Kapp_PK)
- v_PK = (Vfpk * PEP * ADP / (Kpk_pep * Kpk_adp) - Vbpk * PYR * ATP / (Kpk_pyr * Kpk_atp)) / (1 + PEP / Kpk_pep + ADP / Kpk_adp + PEP * ADP / (Kpk_pep * Kpk_adp) + ATP / Kpk_atp + PYR / Kpk_pyr + PYR * ATP / (Kpk_pyr * Kpk_atp))
- Vfldh = Vffldh * ((-0.1134) * pH_cy + 1.6069)
- Vbldh = Vfldh * Kldh_lac * Kldh_nad / (Kldh_pyr * Kldh_nadh * Kapp_LDH)
- v_LDH = (Vfldh * PYR * NADH / (Kldh_pyr * Kldh_nadh) - Vbldh * LAC * NAD / (Kldh_lac * Kldh_nad)) / (1 + PYR / Kldh_pyr + NADH / Kldh_nadh + PYR * NADH / (Kldh_pyr * Kldh_nadh) + LAC / Kldh_lac + NAD / Kldh_nad + LAC * NAD / (Kldh_lac * Kldh_nad))
- VrevCK = VforCK / Kapp_CK * Kck_iatp * Kck_cr / (Kck_iadp * Kck_pcr)
- CK = (VrevCK * ATP * Cr / (Kck_iatp * Kck_cr) - VforCK * ADP * PCr / (Kck_iadp * Kck_pcr)) / (1 + ADP / Kck_iadp + PCr / Kck_ipcr + PCr * ADP / (Kck_iadp * Kck_pcr) + ATP / Kck_iatp + Cr * ATP / (Kck_cr * Kck_iatp))
- Vbadk = Vfadk * Kadk_adp^2 / (Kadk_amp * Kadk_atp * Kapp_ADK)
- ADK = (Vfadk * ATP * AMP / (Kadk_atp * Kadk_amp) - Vbadk * (ADP / Kadk_adp)^2) / (1 + ATP / Kadk_atp + AMP / Kadk_amp + ATP * AMP / (Kadk_atp * Kadk_amp) + 2 * ADP / Kadk_adp + ADP^2 / Kadk_adp^2)
- ATPase = kut * ATP
- oxphos = VmaxOxPhos * (ADP / Kmadp)^nnHH / (1 + (ADP / Kmadp)^nnHH)
- Kh = 10^(-pKmct1)
- v_MCT = Vmax_MCT * (LAC * 10^(-pH_cy) / (Kh * Klac1) - LAC_ec * 10^(-pH_ec) / (Kh * Klac1)) / (LAC * 10^(-pH_cy) / (Kh * Klac1) + 2 + 10^(-pH_cy) / Kh + LAC / Klac1 + LAC_ec / Klac1 + 10^(-pH_ec) / Kh + LAC_ec * 10^(-pH_ec) / (Klac1 * Kh))
- RQ = 1
- PO2ratio = 4.2
- fluxO2 = oxphos / PO2ratio
- fluxCO2 = RQ * fluxO2
- v_psCO2 = PSVCO2 * (CO2_cy - CO2_ec)
- v_hydrCO2cy = X_CA * (kf_hydrCO2 * CO2_cy - kb_hydrCO2 * 10^(-pH_cy) * HCO3_cy)
- v_hydrCO2ec = 1 * (kf_hydrCO2 * CO2_ec - kb_hydrCO2 * 10^(-pH_ec) * HCO3_ec)
- bufcapmetab = ln(10) * 10^(-pH_cy) * c0 * (1 + dNavgPidH * Pi + dNavgATPdH * ATP + dNavgADPdH * ADP + dNavgAMPdH * AMP + dNavgPCRdH * PCr + dNavgCRdH * Cr + dNavgG1PdH * G1P + dNavgG6PdH * G6P + dNavgF6PdH * F6P + dNavgFDPdH * FBP + dNavgGAPdH * GAP + dNavgDHAPdH * DHAP + dNavgG3PdH * G3P + dNavg13DPGdH * BPG + dNavg3PGdH * P3G + dNavg2PGdH * P2G + dNavgPEPdH * PEP + dNavgPYRdH * PYR + dNavgLACdH * LAC)
- CKprtflux = deltaH_CK * (-CK)
- glycprtflux = deltaH_PGLM * v_PGLM + deltaH_GP * (flux_GPa + flux_GPb) + deltaH_PGI * v_PGI + deltaH_PFK * v_PFK + deltaH_ALD * v_ALD + deltaH_TPI * v_TPI + deltaH_GAPDH * v_GAPDH + deltaH_PGK * v_PGK + deltaH_PGM * v_PGM + deltaH_ENOL * v_ENOL + deltaH_PK * v_PK + deltaH_LDH * v_LDH + deltaH_G3PDH * v_G3PDH
- protons_consumed = CKprtflux + glycprtflux + deltaH_ATPase * ATPase + (-deltaH_ATPase) * oxphos + deltaH_ADK * ADK - v_hydrCO2cy + v_MCT
- pHODEterm1 = protons_consumed / (bufcapfixed + bufcapmetab)
- dPCrdt = clamp * CK
- dCrdt = clamp * (-CK)
- dNADdt = clamp * (-v_GAPDH - v_G3PDH + v_LDH)
- dNADHdt = clamp * (v_GAPDH + v_G3PDH - v_LDH)
- dATPdt = clamp * (-CK - ADK - v_PFK + v_PGK + v_PK - ATPase + oxphos)
- dADPdt = clamp * (CK + 2 * ADK + v_PFK - v_PGK - v_PK + ATPase - oxphos)
- dAMPdt = clamp * (-ADK)
- dPidt = clamp * (-(flux_GPa + flux_GPb) - v_GAPDH + ATPase - oxphos)
- dglydt = clamp * (-(flux_GPa + flux_GPb))
- dG1Pdt = clamp * (flux_GPa + flux_GPb - v_PGLM)
- dG6Pdt = clamp * (v_PGLM - v_PGI)
- dF6Pdt = clamp * (v_PGI - v_PFK)
- dFBPdt = clamp * (v_PFK - v_ALD)
- dDHAPdt = clamp * (v_ALD + v_TPI + v_G3PDH)
- dG3Pdt = clamp * (-v_G3PDH)
- dGAPdt = clamp * (v_ALD - v_TPI - v_GAPDH)
- dBPGdt = clamp * (v_GAPDH - v_PGK)
- dP3Gdt = clamp * (v_PGK - v_PGM)
- dP2Gdt = clamp * (v_PGM - v_ENOL)
- dPEPdt = clamp * (v_ENOL - v_PK)
- dPYRdt = clamp * (v_PK - v_LDH)
- dLACdt = clamp * (v_LDH - v_MCT)
- dmgdt = clamp * 0
- dpH_calcdt = clamp * pHODEterm1
- dLACecdt = clamp * (V_cell * v_MCT / V_ec - Flow * LAC_ec / V_ec)
- dHCO3cydt = clamp * v_hydrCO2cy
- dCO2cydt = clamp * (fluxCO2 - v_hydrCO2cy - v_psCO2)
- dHCO3ecdt = clamp * (Flow * (HCO3_in - HCO3_ec) / V_ec + v_hydrCO2ec)
- dCO2ecdt = clamp * (Flow * (CO2_in - CO2_ec) / V_ec + v_psCO2 * V_cell / V_ec - v_hydrCO2ec)
- MOPS_in = MOPSt / 2
- MOPSH_in = MOPSt / 2
- v_MOPSbuff = 1 * (10^(-7.184) * MOPS - MOPSH * 10^(-pH_ec))
- dMOPSdt = clamp * (Flow * (MOPS_in - MOPS) / V_ec - v_MOPSbuff)
- dMOPSHdt = clamp * (Flow * (MOPSH_in - MOPSH) / V_ec + v_MOPSbuff)
- dpHecdt = clamp * (Flow * (10^(-pH_in) - 10^(-pH_ec)) / V_ec + v_hydrCO2ec / 1 + v_MOPSbuff / 1 + V_cell * v_MCT / (V_ec * 1)) / ((-ln(10)) * 10^(-pH_ec))

Parameters
clamp = 1; PCr = 0.0145; Cr = 0.0075; NAD = 0.000406654; NADH = 4.06654e-08; ATP = 0.0055; ADP = 1e-05; AMP = 1e-08; Pi = 0.0054; Gly = 0.02; G1P = 1e-09; G6P = 1e-09
F6P = 1e-09; FBP = 1e-09; DHAP = 1e-09; G3P = 1e-09; GAP = 1e-09; BPG = 1e-09; P3G = 1e-09; P2G = 1e-09; PEP = 1e-09; PYR = 1e-09; LAC = 1e-09; mg = 0.001
pH_calc = 7.14; LAC_ec = 0; HCO3_cy = 0.015; CO2_cy = 0.00156442; HCO3_ec = 0.03; CO2_ec = 0.00156442; MOPS = 0; MOPSH = 0; pH_ec = 7.43977